Chorionic Gonadotropin (Human) Drug Metabolism (SMP0128128)

Organism: Homo sapiens
Category: Metabolite Pathway / Metabolic

Compounds and other labels in the diagram:
Amino acids; Protein